MNXR205700: reaction in the MetaNetX namespace

Reaction: Peptidyl-L-lysine (MNXM1564061) [side 1] = Peptidyl-L-lysine (MNXM1564061) [side 2]
Mass and charge balanced. Transport between compartments.

The same reaction in each source database:
- VMH HMR_8023: Peptidyl-L-lysine [cytosol] => Peptidyl-L-lysine [extracellular]
- VMH PEPLYStn: Peptidyl-L-lysine [extracellular] => Peptidyl-L-lysine [nucleus]
